AQ28A compound
Mus musculus, Comparative Toxicogenomics Database, MeSH C000625385

AQ28A compound analog binds to protein:
- Pde10a (PMID 27247380)

Interactions in context:
- LEP protein affects the reaction [AQ28A compound analog binds to PDE10A protein] (PMID 27247380)
- [Dietary Fats co-treated with Dietary Sugars] promotes the reaction [AQ28A compound analog binds to PDE10A protein] (PMID 27247380)
